# ABI1-WASF2 complex

Organism: Homo sapiens

## Subunits
Abl interactor 1 (ABI1, UniProt Q8IZP0). May act in negative regulation of cell growth and transformation by interacting with nonreceptor tyrosine kinases ABL1 and/or ABL2. May play a role in regulation of EGF-induced Erk pathway activation. Involved in cytoskeletal reorganization and EGFR signaling. Together with EPS8 participates in transduction of signals from Ras to Rac. In vitro, a trimeric complex of ABI1, EPS8 and SOS1 exhibits Rac specific guanine nucleotide exchange factor (GEF) activity and ABI1 seems to act as an adapter in the complex. Regulates ABL1/c-Abl-mediated phosphorylation of MENA. Recruits WASF1 to lamellipodia and there seems to regulate WASF1 protein level
Wiskott-Aldrich syndrome protein family member 2 (WASF2, UniProt Q9Y6W5). Downstream effector molecule involved in the transmission of signals from tyrosine kinase receptors and small GTPases to the actin cytoskeleton. Promotes formation of actin filaments. Part of the WAVE complex that regulates lamellipodia formation. The WAVE complex regulates actin filament reorganization via its interaction with the Arp2/3 complex.